Organism: Bifidobacterium bifidum NCIMB 41171
Source: RegPrecise 3
Regulator type: Transcription factor
Regulation mode: repressor
Size: 5 genes in 4 operons
Method: comparative genomics reconstruction; positions are relative to the first gene's start codon

Regulated operons:
- czcD. Site: TATTGAAAATGATTGTAGGAA at -57 (score 4.7). Genes: czcD (BbifN4_010100002259): Cobalt-zinc-cadmium resistance protein CzcD.
- znuA. Site: TAATGATAATAAATCTCAATA at -89 (score 6). Genes: znuA (BbifN4_010100006401): Zinc ABC transporter, periplasmic-binding protein ZnuA.
- znuC-znuB. Site: TAATGAGAATGATTGTCATAG at -101 (score 5.8). Genes: znuC (BbifN4_010100003314): Zinc ABC transporter, ATP-binding protein ZnuC; znuB (BbifN4_010100003309): Zinc ABC transporter, inner membrane permease protein ZnuB.
- rpmB2. Site: TTTTGATAATGATTATCATTA at 14 (score 5.6). Genes: rpmB2 (BbifN4_010100006411): LSU ribosomal protein L28p.

Regulon: Zur regulon
Biological process: Zinc homeostasis
Effector: Zinc ion, (Zn2+)
Regulator family: FUR
Regulator locus tag: BbifN4_010100006451
Regulog: Zur - Bifidobacteriaceae
